EC 1.14.13.104: (+)-menthofuran synthase (BRENDA)
Reaction: (+)-pulegone + NADPH + H+ + O2 = (+)-menthofuran + NADP+ + H2O
Class: Oxidoreductases > Acting on paired donors, with incorporation or reduction of molecular oxygen > With NADH or NADPH as one donor, and incorporation of one atom of oxygen into the other donor
Synonyms: (+)-MFS, (+)-pulegone-9-hydroxylase, menthofuran synthase, MFS